Deacetoxyvindoline (cpd01736) in ModelSEED biochemistry

formula C23H31N2O4, charge 1, mass 398.0; SMILES CC[C@]12C=CC[NH+]3CC[C@@]4(c5ccc(OC)cc5N(C)[C@H]4[C@@](O)(C(=O)OC)C1)[C@@H]32; InChIKey WNKDGPXNFMMOEJ-RNJSZURPSA-O

Synonyms: (2beta,3beta,5alpha,12beta,19alpha)-3-hydroxy-16-methoxy-3-(methoxycarbonyl)-1-methyl-6,7-didehydroaspidospermidin-9-ium; 16-Methoxy-2,3-dihydro-3-hydroxy-N-methyltabersonine; Desacetoxyvindoline; deacetoxyvindolinium cation; desacetoxyvindoline; methyl 3beta-hydroxy-16-methoxy-1-methyl-6,7-didehydro-2beta,5alpha,12beta,19alpha-aspidospermidin-9-ium-3alpha-carboxylate

KEGG C02673; MetaCyc DEACETOXYVINDOLINE; ChEBI 57965

Formed in:
- S-Adenosyl-L-methionine + 16-Methoxy-2,3-dihydro-3-hydroxytabersonine <=> S-Adenosyl-homocysteine + H+ + Deacetoxyvindoline (rxn02819, EC 2.1.1.99)
Consumed in:
- O2 + 2-Oxoglutarate + Deacetoxyvindoline => CO2 + Succinate + Deacetylvindoline (rxn04088, EC 1.14.11.20)